Activation of MMP-2 MMP-9 leads to increased，Vascular endothelial dysfunction
Key event relationship 2994, AOP-Wiki
Upstream event: Activation of MMP-2 MMP-9
Downstream event: increased，Vascular endothelial dysfunction

Part of:
- Demethylation of PPAR promotor leading to vascular disrupting effects (AOP 510)